Data on one enzyme class from the literature (BRENDA) (part 4 of 5)
Reaction: L-lysine-[procollagen] + 2-oxoglutarate + O2 = (2S,5R)- 5-hydroxy-L-lysine-[procollagen] + succinate + CO2

Source tissue:
- PLOD2 expression determination by immunhistochemic analysis; Homo sapiens [Neyazi 2017]
- collagen type-specific isoenzymes; Gallus gallus, Homo sapiens [Puistola 1982]
- developmental expression patterns of dPlod RNA and protein during embryogenesis,overview. dPlod is highly expressed in type-IV collagen-producing cells, particularly the hemocytes and fat body; Drosophila melanogaster [Bunt 2011]
- existence of isoforms; Homo sapiens [Passoja 1998, Rautavuoma 2002]
- isozymes LH1 and LH2a are expressed in all tissues, isozymes LH2b and LH3 are expressed in almost all tissues, no tissue specificity; Rattus norvegicus [Mercer 2003]
- the 3 isozymes are expressed in almost all tissues, no tissue specificity; Rattus norvegicus [Mercer 2003]
- 3T3-L1 cell; Mus musculus [Zhang 2015]
- adenocarcinoma cell (p21-deficient (KC) and -replete (K) murine lung adenocarcinoma cells, increased LH2 enzyme activity); Mus musculus [Chen 2015]
- adipocyte; Mus musculus [Zhang 2015]
- aorta expression only of LH2long; Homo sapiens [Walker 2005b]
- astrocytoma cell; Homo sapiens [Gong 2022]
- blood serum; Homo sapiens [Wang 2012]
- blood vessel; Homo sapiens [Neyazi 2017]
- bone; Mus musculus, Rattus norvegicus [Ruotsalainen 2006, Kogan 2015, Heard 2016]
- bone marrow (stem marrow cell, no expression of isozymes LH3 and LH2b); Rattus norvegicus [Mercer 2003]
- brain; Rattus norvegicus, Mus musculus, Takifugu rubripes [Mercer 2003, Salo 2006a, Tsukamoto 2013]
- brain (PLOD2 is mainly expressed within the tunica media of the blood vessels); Homo sapiens [Neyazi 2017]
- breast cancer cell; Homo sapiens [Gilkes 2013]
- cartilage (zyphoid); Rattus norvegicus [Mercer 2003]
- cartilage expression of LH2long and LH2short; Homo sapiens [Walker 2005b]
- CCD-19LU cell; Homo sapiens [Wang 2009]
- colon (distal); Rattus norvegicus [Mercer 2003]
- dermis; Homo sapiens [Zuurmond 2005]
- dorsal fin; Takifugu rubripes [Tsukamoto 2013]
- dura expression only of LH2long; Homo sapiens [Walker 2005b]
- embryo; Gallus gallus, Homo sapiens, Mus musculus, Danio rerio [Majamaa 1985, Kivirikko 1980, Kivirikko 1982, Puistola 1982, Royce 1985, Puistola 1980a, Puistola 1980b, Turpeenniemi-Hujanen 1980, Murray 1977, Kivirikko 1972a, Popenoe 1972, Kivirikko 1972b, Hausmann E. 1967, Kellokumpu 1994, Ruotsalainen 2006, Salo 2006b, Schneider 2007, Chen 2017]
- embryo (homogenates and cartilage); Gallus gallus [Ryhänen 1976]
- embryo (tendons and sterna); Gallus gallus [Puistola 1982]
- embryo (tissue expression profiles of the three isozymes are different, quantitative expression analysis, in situ localizations, overview); Takifugu rubripes [Tsukamoto 2013]
- embryonic kidney cell line; Homo sapiens [Wang 2009]
- epithelium; Canis lupus familiaris [Wang 2012]
- existence of isoforms; Homo sapiens [Valtavaara 1997]
- eye; Takifugu rubripes [Tsukamoto 2013]
- fat body; Drosophila melanogaster [Bunt 2011]
- fibroblast; Homo sapiens, Mus musculus [Wu 2006, Zuurmond 2005, Risteli 2009, Ruotsalainen 2012, Dayer 2015, Chen 2017]
- fibroblast (from fibrotic skin of patients with systemic sclerosis); Homo sapiens [van der Slot 2003]
- fibroblast (skin); Homo sapiens, Mus musculus [Walker 2005a, Gjaltema 2015, Chen 2015]
- fibroblast (skin and embryonic); Mus musculus [Heard 2016]
- fibroblast (synovial osteoarthritic); Homo sapiens [Remst 2013]
- fibroblast of skin, expression only of LH2long; Homo sapiens [Walker 2005b]
- fibrosarcoma cell line; Homo sapiens [Wang 2009]
- gill; Takifugu rubripes [Tsukamoto 2013]
- heart; Rattus norvegicus, Mus musculus, Takifugu rubripes [Mercer 2003, Pornprasertsuk 2004, Salo 2006a, Salo 2006b, Tsukamoto 2013]
- HEK-293 cell; Homo sapiens [Wang 2009]
- HEK-293 cell expression of LH2long and LH2short; Homo sapiens [Walker 2005b]
- hemocyte; Drosophila melanogaster [Bunt 2011]
- hepatocyte; Rattus norvegicus [Mercer 2003]
- hindlimb; Rattus norvegicus [Mercer 2003]
- HT-1080 cell; Homo sapiens [Wang 2009]
- INS-1 cell; Rattus norvegicus [Mercer 2003]
- intestine; Takifugu rubripes [Tsukamoto 2013]
- kidney; Rattus norvegicus, Mus musculus, Canis lupus familiaris [Mercer 2003, Pornprasertsuk 2004, Ruotsalainen 2006, Salo 2006b, Wang 2012]
- kidney (head and body); Takifugu rubripes [Tsukamoto 2013]
- kidney (intracellular localization); Mus musculus [Salo 2006a]
- kidney expression of LH2long and LH2short; Homo sapiens [Walker 2005b]
- larva (in the hatching larvae, LH1 is expressed in the pectoral fin bud); Takifugu rubripes [Tsukamoto 2013]
- larva (in the hatching larvae, LH3 is expressed in the pectoral fin bud); Takifugu rubripes [Tsukamoto 2013]
- liver; Rattus norvegicus, Mus musculus, Takifugu rubripes [Mercer 2003, Salo 2006b, Tsukamoto 2013]
- liver (extracellular localization); Mus musculus [Salo 2006a]
- liver expression of LH2long and LH2short; Homo sapiens [Walker 2005b]
- lung; Rattus norvegicus, Mus musculus, Homo sapiens [Armstrong 1995, Mercer 2003, Ruotsalainen 2006, Salo 2006a, Salo 2006b, Gilkes 2013, Chen 2015]
- lung adenocarcinoma cell line (4 lung adenocarcinoma cell lines (KC1ĀKC4) from lung tumors in KC mice and 2 lung adenocarcinoma cell lines (K1 and K2) from Cdkn1aWT K-rasLA1 mice. Expression levels of the third gene of interest, LH2, are 10-30 times higher in the highly metastatic KC cells and include both LH2 isoforms, full-length (LH2b) and spliced at exon 13 (LH2a)); Mus musculus [Chen 2015]
- lung cancer cell (increased LH2 enzyme activity in lung carcinoma compared to healthy lung); Homo sapiens [Chen 2015]
- lung expression only of LH2long; Homo sapiens [Walker 2005b]
- lung fibroblast cell line; Homo sapiens [Wang 2009]
- lymph node; Homo sapiens [Gilkes 2013]
- lymphoblastoid cell line; Homo sapiens [Salo 2008]
- MC3T3-E1 cell; Mus musculus [Pornprasertsuk 2005, Sricholpech 2011]
- MC3T3-E1 cell (a clonal osteoblast-like calvarial cell line); Mus musculus [Nagaoka 2008]
- MC3T3-E1 cell (different clones, osteoblastic cell line, expression of splicing vaiant 2b of isozyme LH2, but not of splicing variant 2a, expression analysis of the 3 isozymes in MC3T3-E1 cells and comparison of collagen cross-linking activities, overview); Mus musculus [Pornprasertsuk 2004]
- MDA-MB-231 cell; Homo sapiens [Gilkes 2013]
- MDA-MB-435 cell; Homo sapiens [Gilkes 2013]
- MDCK cell (polarized); Canis lupus familiaris [Wang 2012]
- MEF cell; Mus musculus [Chen 2017]
- MG-63 cell; Homo sapiens [Wang 2009]
- muscle; Mus musculus [Salo 2006a, Salo 2006b]
- muscle (ordinary and dark); Takifugu rubripes [Tsukamoto 2013]
- muscle (ordinary and dark, high expression of lysine hydroxylase 1); Takifugu rubripes [Tsukamoto 2013]
- oligoastrocytoma; Homo sapiens [Gong 2022]
- oligodendroglioma cell (the expression of all PLOD family members is higher in astrocytoma than in oligoastrocytoma and oligodendroglioma); Homo sapiens [Gong 2022]
- osteoblast; Mus musculus, Rattus norvegicus [Pornprasertsuk 2005, Nagaoka 2008, Sricholpech 2011, Kogan 2015]
- osteoblast (primary calvarial); Mus musculus [Heard 2016]
- osteosarcoma cell; Homo sapiens [Wang 2009]
- ovary; Takifugu rubripes [Tsukamoto 2013]
- ovary (high expression of lysine hydroxylase 3); Takifugu rubripes [Tsukamoto 2013]
- pancreas; Mus musculus [Salo 2006b]
- pancreatic duct; Rattus norvegicus [Mercer 2003]
- placenta; Homo sapiens [Kivirikko 1982]
- placenta expression of LH2long and LH2short; Homo sapiens [Walker 2005b]
- serum; Mus musculus, Homo sapiens [Salo 2006a, Salo 2008]
- skeletal muscle (from leg); Rattus norvegicus [Mercer 2003]
- skin; Rattus norvegicus, Mus musculus, Homo sapiens, Takifugu rubripes [Mercer 2003, Ruotsalainen 2006, Risteli 2009, Tsukamoto 2013, Gjaltema 2015, Chen 2015, Heard 2016]
- skin (fetus); Sus scrofa [Miller 1979]
- skin (fibroblasts); Homo sapiens [Kellokumpu 1994]
- skin (fibrotic skin from patients with systemic sclerosis); Homo sapiens [van der Slot 2003]
- skin expression only of LH2long; Homo sapiens [Walker 2005b]
- spleen; Rattus norvegicus, Mus musculus, Takifugu rubripes [Mercer 2003, Salo 2006a, Salo 2006b, Tsukamoto 2013]
- spleen expression of LH2long and LH2short; Homo sapiens [Walker 2005b]
- subcutaneous fat; Homo sapiens [Zuurmond 2005]
- swim bladder; Takifugu rubripes [Tsukamoto 2013]
- testis; Mus musculus [Salo 2006a, Salo 2006b]
- the long splicing variant of isozyme LH2 is the major ubiquitously-expressed form that is spliced into the short form, which is expressed together with the long form only in some tissues, e.g. kidney, cartilage, spleen, liver, and placenta, not in skin, lung, aorta, and dura; Homo sapiens [Walker 2005b]
- white adipose tissue (lysyl hydroxylases are expressed in white-adipose tissue of ob/ob mice, overview); Mus musculus [Zhang 2015]
- white adipose tissue (lysyl hydroxylases are expressed in white-adipose tissue of ob/ob mice, wherein LH3 levels are increased compared with C57/BL controls. Expression levels of mRNAs corresponding to LH1 (Plod1) and LH3 (Plod3) are both altered in ob/ob mice, in the same direction as the changes in serum levels of adiponectin and the HMW isoforms); Mus musculus [Zhang 2015]

Post-translational modification:
- posttranslational hydroxylation in both the cytoplasm and the nucleoplasm is ubiquitous; Homo sapiens [Webby 2009]
- glycoprotein; Gallus gallus, Homo sapiens [Kivirikko 1980, Kivirikko 1982, Valtavaara 1997]
- glycoprotein (identification of LH2 glycosylation by nanoLC MS/MS analysis); Homo sapiens [Guo 2017]
- glycoprotein (isozyme LH1 contains 4 glycosylation sites); Takifugu rubripes [Tsukamoto 2013]
- glycoprotein (isozyme LH2a contains 7 glycosylation sites); Takifugu rubripes [Tsukamoto 2013]
- glycoprotein (isozyme LH3 contains 4 glycosylation sites); Takifugu rubripes [Tsukamoto 2013]
- side-chain modification; Caenorhabditis elegans [Wang 2002]
- side-chain modification (hydroxylation of lysyl residue in -X-Lys-Gly); Gallus gallus, Homo sapiens, Rattus norvegicus [Murray 1977, Passoja 1998, Rautavuoma 2002, Samimi 2001]
- side-chain modification hydroxylation of lysyl residue in -X-Lys-Gly; Homo sapiens [Valtavaara 1997]

Variants:
- A668G, higher apparent molecular mass, reduced collagen galctosyltransferase, EC 2.4.1.50, and reduced glucosyltransferase activity, EC 2.4.1.66, about 50% decreased lysyl hydroxylase activity; Homo sapiens [Salo 2008]
- LH-deficient mutant, deficiency of LH3 glycosyltransferase activity decreases cell growth and increases lethality; Homo sapiens [Wang 2009]
- Plod3 knockout by specific siRNA in differentiated 3T3-L1 adipocytes; Mus musculus [Zhang 2015]
- delT2071, lower apparent molecular mass, reduced collagen galctosyltransferase, EC 2.4.1.50, and reduced glucosyltransferase activity, EC 2.4.1.66, complete loss of lysyl hydroxylase activity; Homo sapiens [Salo 2008]
- generation of an LH3 knockout line, the LH32/2 knockout embryonic fibroblasts totally lack the LH3 protein; Mus musculus [Ruotsalainen 2012]
- generation of an N-terminally truncated enzyme mutant comprising residues 33-758; Homo sapiens [Guo 2017]
- generation of mouse osteoblastic cell line, MC3T3-E1, stably suppressing Plod3 expresion using short hairpin RNA technology, reduced LH3 protein levels in the Sh clones, phenotype, overview; Mus musculus [Sricholpech 2011]
- glucosyltransferase, GGT, deficiency in heterozygous LH3 knock-out mouse embryonic fibroblasts affects the extracellular matrix deposition and the arrangement of the cytoskeleton, phenotype, overview. LH3 knock-out embryos and embryonic fibroblasts indicate that the loss of hydroxylysine glycosylation prevents the assembly and secretion of type IV and VI collagens, LH mutant mice show ultrastructural alterations in their skin and muscle; Homo sapiens [Risteli 2009]
- glucosyltransferase, GGT, deficiency, e.g. in the Finnish epidermolysis bullosa simplex family, due to a transcriptional defect in one LH3 allele affects the extracellular matrix deposition and the arrangement of the cytoskeleton in skin fibroblasts, phenotype, overview; Homo sapiens [Risteli 2009]
- identification of a PLOD2 mutant bearing 2 missense mutations in exon 17 in patients with Buck syndrome caused by a pyrolidine deficiency in bone due to decreased enzyme activity; Homo sapiens [van der Slot 2003]
- in syngeneic wild-type Cdkn1a mice, LH2-deficient KC2 tumors are smaller and generate fewer lung metastases than KC2 tumors transfected with scrambled shRNA do; Mus musculus [Chen 2015]
- mice with targeted inactivation of the Plod1 gene for lysyl hydroyxylase 1 are flaccid and have gait abnormalities. About 15% of them die because of aortic rupture, and smooth muscle cells in non-ruptured Plod1-/- aortas show degenerative changes. Collagen fibrils in the Plod1-/- aorta and skin have an abnormal morphology. The lysyl hydrolase activity level in the Plod1-/- skin and aorta samples is 35-45% of that in the wild type. The hydroxylysine content is decreased in all the Plod1-/- tissues, ranging from 22% of that in the wild type in the skin to 75% and 86% in the femur and lung, respectively; Mus musculus [Takaluoma 2007b]
- monomerization inactivates the LH activity of LH3, distribution of monomers, dimers, and multimers in mutant enzyme structures, overview. Glycosyltransferase activity of the mutant enzymes, overview; Homo sapiens [Heikkinen 2011]
- mutations in the LH3 gene cause connective tissue disorder. Genotype-phenotype analysis of PLOD3 mutations, phenotypes, detailed overview; Homo sapiens [Salo 2008]
- overexpression of LH3, increased hydroxylation of lysyl residues and increased galactosylation and glucosylation of hydroxylysyl residues; Homo sapiens [Wang 2009]
- overexpression of isozyme LH2 in osteoblasts induces a switch in the predominant type of collagen cross-link from LCC to HLCC, which qualitatively affects fibrillogenesis and matrix organization; Homo sapiens [Chen 2015]
- siRNA knockdowns of TIA-1 and TIAL1 both singly and in combination in HEK293 cells decrease the ratio of LH2 (long) to LH2 (short) splicing variants; Homo sapiens [Yeowell 2009]
- targeted disruption of isoform LH3 by siRNA causes a marked reduction of both glycosyltransferase activities. Overexpression of LH3 increases hydroxylation of lysyl residues and the subsequent galactosylation and glucosylation of hydroxylysyl residues. Treatment of cells in culture medium with a LH3 N-terminal fragment affects the cell behavior, rapidly leading to arrest of growth in a reversible manner; Homo sapiens [Wang 2009]
- A1011G (naturally occuring heterozygous polymorphism in gene PLOD3); Homo sapiens [Risteli 2009]
- A195G (naturally occuring polymorphism in gene PLOD3); Homo sapiens [Risteli 2009]
- A434G (naturally occuring polymorphism in gene PLOD3); Homo sapiens [Risteli 2009]
- C144I (isoform 3, reduces glycosyltransferase activity); Caenorhabditis elegans [Wang 2002]
- C882T (naturally occuring heterozygous polymorphism in gene PLOD3); Homo sapiens [Risteli 2009]
- D250A (site-directed mutagenesis, the mutant shows unaltered lysyl hydroxylase activity, although reduced collagen glucosyltransferase activity, compared to the wild-type enzyme); Acanthamoeba polyphaga Mimivirus [Luther 2011]
- D669A (site-directed mutagenesis, inactive mutant); Mus musculus [Ruotsalainen 2012, Risteli 2014]
- D689A (inactive mutant); Homo sapiens [Guo 2017]
- D97A/D99A (site-directed mutagenesis, the mutant cannot be expressed in Escherichia coli); Acanthamoeba polyphaga Mimivirus [Luther 2011]
- E542A (site-directed mutagenesis); Homo sapiens [Heikkinen 2011]
- E542A/E547A (site-directed mutagenesis); Homo sapiens [Heikkinen 2011]
- E542A/E547A/E574A/E579A (site-directed mutagenesis); Homo sapiens [Heikkinen 2011]
- E542A/E547A/E574A/E579A/E560A (site-directed mutagenesis); Homo sapiens [Heikkinen 2011]
- E542A/H546L/E547A (site-directed mutagenesis); Homo sapiens [Heikkinen 2011]
- E542A/Q543L/Y544F/E547A/E574A (site-directed mutagenesis); Homo sapiens [Heikkinen 2011]
- E547A (site-directed mutagenesis); Homo sapiens [Heikkinen 2011]
- E579A/E560A (site-directed mutagenesis); Homo sapiens [Heikkinen 2011]
- G597V (naturally occuring recessive point mutation, leads to abnormal folding and oligomerization of the mutant enzyme, which shows over 95% reduced activity compared to the wild-type enzyme); Homo sapiens [Hyry 2009]
- H80A (site-directed mutagenes, the mutant cannot be expressed in Escherichia coli); Acanthamoeba polyphaga Mimivirus [Luther 2011]
- H825S/D827A (site-directed mutagenesis, lysyl hydroxylase inactive mutant, that is still active as collagen glucosyltransferase); Acanthamoeba polyphaga Mimivirus [Luther 2011]
- K541M (site-directed mutagenesis); Homo sapiens [Heikkinen 2011]
- K541M/E542A (site-directed mutagenesis); Homo sapiens [Heikkinen 2011]
- K694G (site-directed mutagenesis, point mutation is introduced in the LH1 part of the expression construct comprising 40 amino acid residues of the C-terminal end of isozyme LH1, responsible for endoplasmic reticulum localization, fused to human cathepsin D and c-Myc-tagged, the exchange of the charged residue and deletion of 8 amino acids of the last 40 residues at the enzymes' C-terminal end has no effect on retention efficiency of the reporter protein, but deletion of the next 8 amino acid residues, leaving 24 residues, increases the secretion level of enzyme from the cell); Homo sapiens [Suokas 2003]
- L208I (isoform 3, reduces glycosyltransferase activity); Caenorhabditis elegans [Wang 2002]
- L78K (site-directed mutagenesis, the mutant cannot be expressed in Escherichia coli); Acanthamoeba polyphaga Mimivirus [Luther 2011]
- N223S (site-directed mutagenesis, the mutant shows 50% reduced lysylhydroxylase activity, while the glycosyltransferase activity is almost abolished); Homo sapiens [Wang 2012]
- Q543L/Y544F (site-directed mutagenesis); Homo sapiens [Heikkinen 2011]
- R594H (naturally occuring recessive point mutation, leads to abnormal folding and oligomerization of the mutant enzyme, which shows over 95% reduced activity compared to the wild-type enzyme); Homo sapiens [Hyry 2009]
- R693Q (site-directed mutagenesis, point mutation is introduced in the LH1 part of the expression construct comprising 40 amino acid residues of the C-terminal end of isozyme LH1, responsible for endoplasmic reticulum localization, fused to human cathepsin D and c-Myc-tagged, the exchange of the charged residue and deletion of 8 amino acis of the last 40 residues at the enzymes' C-terminal end has no effect on retention efficiency of the reporter protein, but deletion of the next 8 amino acid residues, leaving 24 residues, increases the secretion level of enzyme from the cell); Homo sapiens [Suokas 2003]
- T604I (naturally occuring recessive point mutation, leads 70-92% reduced activity, dependent on the 2-oxoglutarate concentration, compared top the wild-type due to a 10fold increase in the Km for 2-oxoglutarate, the mutant shows unaltered folding and oligomerization. The Km values of the T604I mutant for the peptide substrate, Fe2+, and ascorbate are identical to those of the wild-type); Homo sapiens [Hyry 2009]
- W446G (naturally occurring mutation T1360G in a highly conserved region of exon 13 of isozyme LH1 in skin fibroblasts is predicted to lead to the W446G exchange in heterozygous Ehlers-Danlos syndrome type IVA, leads to loss of enzyme activity and causes the pathogenic effect probably due to incorect folding of isozyme LH1, structure-function analysis); Homo sapiens [Walker 2005a]

Enzyme: EC 1.14.11.4: procollagen-lysine 5-dioxygenase.

References:
[Majamaa 1985] Majamaa, K.; Turpeenniemi-Hujanen, T.M.; Latipää, P.; Gunzler, V.; Hanauske-Abel, H.M.; Hassinen, I.E.; Kivirikko, K.I. Differences between collagen hydroxylases and 2-oxoglutarate dehydrogenase in their inhibition by structural analogues of 2-oxoglutarate (1985), Biochem. J., 229, 127-133.
[Kivirikko 1980] Kivirikko, K.I.; Myllylä, R. The hydroxylation of prolyl and lysyl residues (1980), Enzymol. Post- transl. Modif. Proteins (Freedman, R. B. , Hawkins, H. C. , eds. ) Academic Press, New York, 1, 53-104.
[Kivirikko 1982] Kivirikko, K.I.; Myllylä, R. Posttranslational enzymes in the biosynthesis of collagen: intracellular enzymes (1982), Methods Enzymol., 82, 245-304.
[Puistola 1982] Puistola, U. Catalytic properties of lysyl hydroxylase from cells synthesizing genetically different collagen types (1982), Biochem. J., 201, 215-219.
[Royce 1985] Royce, P.M.; Barnes, M.J. Failure of highly purified lysyl hydroxylase to hydroxylate lysyl residues in the non-helical regions of collagen (1985), Biochem. J., 230, 475-480.
[Puistola 1980a] Puistola, U.; Turpeenniemi-Hujanen, T.M.; Myllylä, R.; Kivirikko, K.I. Studies on the lysyl hydroxylase reaction. I. Initial velocity kinetics and related aspects (1980), Biochim. Biophys. Acta, 611, 40-50.
[Puistola 1980b] Puistola, U.; Turpeenniemi-Hujanen, T.M.; Myllylä, R.; Kivirikko, K.I. Studies on the lysyl hydroxylase reaction. II. Inhibition kinetics and the reaction mechanism (1980), Biochim. Biophys. Acta, 611, 51-60.
[Turpeenniemi-Hujanen 1980] Turpeenniemi-Hujanen, T.M.; Puistola, U.; Kivirikko, K.I. Isolation of lysyl hydroxylase, an enzyme of collagen synthesis, from chick embryos as a homogeneous protein (1980), Biochem. J., 189, 247-253.
[Miller 1979] Miller, R.L.; Varner, H.H. Purification and enzymatic properties of lysyl hydroxylase from fetal procine skin (1979), Biochemistry, 18, 5928-5932.
[Murray 1977] Murray, J.C.; Cassell, R.H.; Pinnell, S.R. Inhibition of lysyl hydroxylase by catechol analogs (1977), Biochim. Biophys. Acta, 481, 63-70.
[Ryhänen 1976] Ryhänen, L. Lysyl hydroxylase. Further purification and characterization of the enzyme from chick embryos and chick embryo cartilage (1976), Biochim. Biophys. Acta, 438, 71-89.
[Kivirikko 1972a] Kivirikko, K.I.; Shudo, K.; Sakakibara, S.; Prockop, D.J. Studies on protocollagen lysine hydroxylase. Hydroxylation of synthetic peptides and the stoichiometric decarboxylation of alpha-ketoglutarate (1972), Biochemistry, 11, 122-129.
[Popenoe 1972] Popenoe, E.A.; Aronson, R.B. Partial purification and properties of collagen lysine hydroxylase from chick embryos (1972), Biochim. Biophys. Acta, 258, 380-386.
[Kivirikko 1972b] Kivirikko, K.I.; Prockop, D.J. Partial purification and characterization of protocollagen lysine hydroxylase from chick embryos (1972), Biochim. Biophys. Acta, 258, 366-379.
[Hausmann E. 1967] Hausmann E. Cofactor requirements for the enzymatic hydroxylation of lysine in a polypeptide precursor of collagen (1967), Biochim. Biophys. Acta, 133, 591-593.
[Kellokumpu 1994] Kellokumpu, S.; Sormunen, R.; Heikkinen, J.; Myllyla, R. Lysyl hydroxylase, a collagen processing enzyme, exemplifies a novel class of luminally-oriented peripheral membrane proteins in the endoplasmic reticulum (1994), J. Biol. Chem., 269, 30524-30529.
[Valtavaara 1997] Valtavaara, M.; Papponen, H.; Pirttilae, A.M.; Hiltunen, K.; Helander, H.; Myllylae, R. Cloning and characterization of a novel human lysyl hydroxylase isoform highly expressed in pancreas and muscle (1997), J. Biol. Chem., 272, 6831-6834.
[Passoja 1998] Passoja, K.; Rautavuoma, K.; Ala-Kokko, L.; Kosonen, T.; Kivirikko, K.I. Cloning and characterization of a third human lysyl hydroxylase isoform (1998), Proc. Natl. Acad. Sci. USA, 95, 10482-10486.
[Rautavuoma 2002] Rautavuoma, K.; Takaluoma, K.; Passoja, K.; Pirskanen, A.; Kvist, A.P.; Kivirikko, K.I.; Myllyharju, J. Characterization of three fragments that constitute the monomers of the human lysyl hydroxylase isoenzymes 1-3: The 30-kDa N-terminal fragment is not required for lysyl hydroxylase activity (2002), J. Biol. Chem., 277, 23084-23091.
[Wang 2002] Wang, C.; Risteli, M.; Heikkinen, J.; Hussa, A.K.; Uitto, L.; Myllyla, R. Identification of amino acids important for the catalytic activity of the collagen glucosyltransferase associated with the multifunctional lysyl hydroxylase 3 (LH3) (2002), J. Biol. Chem., 277, 18568-18573.
[Samimi 2001] Samimi, A.; Last, J.A. Mechanism of inhibition of lysyl hydroxylase activity by the organophosphates malathion and malaoxon (2001), Toxicol. Appl. Pharmacol., 176, 181-186.
[Armstrong 1995] Armstrong, L.C.; Last, J.A. Rat lysyl hydroxylase: molecular cloning, mRNA distribution and expression in a baculovirus system (1995), Biochim. Biophys. Acta, 1264, 93-102.
[Mercer 2003] Mercer, D.K.; Nicol, P.F.; Kimbembe, C.; Robins, S.P. Identification, expression, and tissue distribution of the three rat lysyl hydroxylase isoforms (2003), Biochem. Biophys. Res. Commun., 307, 803-809.
[Suokas 2003] Suokas, M.; Lampela, O.; Juffer, A.H.; Myllyla, R.; Kellokumpu, S. Retrieval-independent localization of lysyl hydroxylase in the endoplasmic reticulum via a peptide fold in its iron-binding domain (2003), Biochem. J., 370, 913-920.
[van der Slot 2003] van der Slot, A.J.; Zuurmond, A.M.; Bardoel, A.F.; Wijmenga, C.; Pruijs, H.E.; Sillence, D.O.; Brinckmann, J.; Abraham, D.J.; Black, C.M.; Verzijl, N.; DeGroot, J.; Hanemaaijer, R.; TeKoppele, J.M.; Huizinga, T.W.; Bank, R.A. Identification of PLOD2 as telopeptide lysyl hydroxylase, an important enzyme in fibrosis (2003), J. Biol. Chem., 278, 40967-40972.
[Pornprasertsuk 2004] Pornprasertsuk, S.; Duarte, W.R.; Mochida, Y.; Yamauchi, M. Lysyl hydroxylase-2b directs collagen cross-linking pathways in MC3T3-E1 cells (2004), J. Bone Miner. Res., 19, 1349-1355.
[Walker 2005a] Walker, L.C.; Overstreet, M.A.; Siddiqui, A.; De Paepe, A.; Ceylaner, G.; Malfait, F.; Symoens, S.; Atsawasuwan, P.; Yamauchi, M.; Ceylaner, S.; Bank, R.A.; Yeowell, H.N. A novel mutation in the lysyl hydroxylase 1 gene causes decreased lysyl hydroxylase activity in an Ehlers-Danlos VIA patient (2005), J. Invest. Dermatol., 124, 914-918.
[Walker 2005b] Walker, L.C.; Overstreet, M.A.; Yeowell, H.N. Tissue-specific expression and regulation of the alternatively-spliced forms of lysyl hydroxylase 2 (LH2) in human kidney cells and skin fibroblasts (2005), Matrix Biol., 23, 515-523.
[Wu 2006] Wu, J.; Reinhardt, D.P.; Batmunkh, C.; Lindenmaier, W.; Far, R.K.; Notbohm, H.; Hunzelmann, N.; Brinckmann, J. Functional diversity of lysyl hydroxylase 2 in collagen synthesis of human dermal fibroblasts (2006), Exp. Cell Res., 312, 3485-3494.
[Pornprasertsuk 2005] Pornprasertsuk, S.; Duarte, W.R.; Mochida, Y.; Yamauchi, M. Overexpression of lysyl hydroxylase-2b leads to defective collagen fibrillogenesis and matrix mineralization (2005), J. Bone Miner. Res., 20, 81-87.
[Ruotsalainen 2006] Ruotsalainen, H.; Sipilae, L.; Vapola, M.; Sormunen, R.; Salo, A.M.; Uitto, L.; Mercer, D.K.; Robins, S.P.; Risteli, M.; Aszodi, A.; Faessler, R.; Myllylae, R. Glycosylation catalyzed by lysyl hydroxylase 3 is essential for basement membranes (2006), J. Cell Sci., 119, 625-635.
[Salo 2006a] Salo, A.M.; Wang, C.; Sipilae, L.; Sormunen, R.; Vapola, M.; Kervinen, P.; Ruotsalainen, H.; Heikkinen, J.; Myllylae, R. Lysyl hydroxylase 3 (LH3) modifies proteins in the extracellular space, a novel mechanism for matrix remodeling (2006), J. Cell. Physiol., 207, 644-653.
[Zuurmond 2005] Zuurmond, A.M.; van der Slot-Verhoeven, A.J.; van Dura, E.A.; De Groot, J.; Bank, R.A. Minoxidil exerts different inhibitory effects on gene expression of lysyl hydroxylase 1, 2, and 3: implications for collagen cross-linking and treatment of fibrosis (2005), Matrix Biol., 24, 261-270.
[Salo 2006b] Salo, A.M.; Sipilae, L.; Sormunen, R.; Ruotsalainen, H.; Vainio, S.; Myllylae, R. The lysyl hydroxylase isoforms are widely expressed during mouse embryogenesis, but obtain tissue- and cell-specific patterns in the adult (2006), Matrix Biol., 25, 475-483.
[Schneider 2007] Schneider, V.A.; Granato, M. Genomic structure and embryonic expression of zebrafish lysyl hydroxylase 1 and lysyl hydroxylase 2 (2007), Matrix Biol., 26, 12-19.
[Takaluoma 2007b] Takaluoma, K.; Hyry, M.; Lantto, J.; Sormunen, R.; Bank, R.A.; Kivirikko, K.I.; Myllyharju, J.; Soininen, R. Tissue-specific changes in the hydroxylysine content and cross-links of collagens and alterations in fibril morphology in lysyl hydroxylase 1 knock-out mice (2007), J. Biol. Chem., 282, 6588-6596.
[Salo 2008] Salo, A.M.; Cox, H.; Farndon, P.; Moss, C.; Grindulis, H.; Risteli, M.; Robins, S.P.; Myllylae, R. A connective tissue disorder caused by mutations of the lysyl hydroxylase 3 gene (2008), Am. J. Hum. Genet., 83, 495-503.
[Nagaoka 2008] Nagaoka, H.; Mochida, Y.; Atsawasuwan, P.; Kaku, M.; Kondoh, T.; Yamauchi, M. 1,25(OH)2D3 regulates collagen quality in an osteoblastic cell culture system (2008), Biochem. Biophys. Res. Commun., 377, 674-678.
[Risteli 2009] Risteli, M.; Ruotsalainen, H.; Salo, A.M.; Sormunen, R.; Sipilae, L.; Baker, N.L.; Lamande, S.R.; Vimpari-Kauppinen, L.; Myllylae, R. Reduction of lysyl hydroxylase 3 causes deleterious changes in the deposition and organization of extracellular matrix (2009), J. Biol. Chem., 284, 28204-28211.
[Hyry 2009] Hyry, M.; Lantto, J.; Myllyharju, J. Missense mutations that cause Bruck syndrome affect enzymatic activity, folding, and oligomerization of lysyl hydroxylase 2 (2009), J. Biol. Chem., 284, 30917-30924.
[Wang 2009] Wang, C.; Kovanen, V.; Raudasoja, P.; Eskelinen, S.; Pospiech, H.; Myllylae, R. The glycosyltransferase activities of lysyl hydroxylase 3 (LH3) in the extracellular space are important for cell growth and viability (2009), J. Cell. Mol. Med., 13, 508-521.
[Yeowell 2009] Yeowell, H.N.; Walker, L.C.; Mauger, D.M.; Seth, P.; Garcia-Blanco, M.A. TIA nuclear proteins regulate the alternate splicing of lysyl hydroxylase 2 (2009), J. Invest. Dermatol., 129, 1402-1411.
[Webby 2009] Webby, C.J.; Wolf, A.; Gromak, N.; Dreger, M.; Kramer, H.; Kessler, B.; Nielsen, M.L.; Schmitz, C.; Butler, D.S.; Yates, J.R.; Delahunty, C.M.; Hahn, P.; Lengeling, A.; Mann, M.; Proudfoot, N.J.; Schofield, C.J.; Boettger, A. Jmjd6 catalyses lysyl-hydroxylation of U2AF65, a protein associated with RNA splicing (2009), Science, 325, 90-93.
[Wang 2012] Wang, C.; Ristiluoma, M.M.; Salo, A.M.; Eskelinen, S.; Myllylae, R. Lysyl hydroxylase 3 is secreted from cells by two pathways (2012), J. Cell. Physiol., 227, 668-675.
[Remst 2013] Remst, D.F.; Blaney Davidson, E.N.; Vitters, E.L.; Bank, R.A.; van den Berg, W.B.; van der Kraan, P.M. TGF-beta induces lysyl hydroxylase 2b in human synovial osteoarthritic fibroblasts through ALK5 signaling (2013), Cell Tissue Res., 355, 163-171.
[Tsukamoto 2013] Tsukamoto, H.; Yokoyama, Y.; Suzuki, T.; Mizuta, S.; Yoshinaka, R.; Akahane, Y. Cloning and expression of cDNA encoding lysyl hydroxylase 1, 2 and 3 in tiger puffer Takifugu rubripes (2013), Comp. Biochem. Physiol. B, 166, 123-132.
[Bunt 2011] Bunt, S.; Denholm, B.; Skaer, H. Characterisation of the Drosophila procollagen lysyl hydroxylase, dPlod (2011), Gene Expr. Patterns, 11, 72-78.
[Luther 2011] Luther, K.B.; Huelsmeier, A.J.; Schegg, B.; Deuber, S.A.; Raoult, D.; Hennet, T. Mimivirus collagen is modified by bifunctional lysyl hydroxylase and glycosyltransferase enzyme (2011), J. Biol. Chem., 286, 43701-43709.
[Sricholpech 2011] Sricholpech, M.; Perdivara, I.; Nagaoka, H.; Yokoyama, M.; Tomer, K.B.; Yamauchi, M. Lysyl hydroxylase 3 glucosylates galactosylhydroxylysine residues in type I collagen in osteoblast culture (2011), J. Biol. Chem., 286, 8846-8856.
[Heikkinen 2011] Heikkinen, J.; Risteli, M.; Lampela, O.; Alavesa, P.; Karppinen, M.; Juffer, A.; Myllylae, R. Dimerization of human lysyl hydroxylase 3 (LH3) is mediated by the amino acids 541-547 (2011), Matrix Biol., 30, 27-33.
[Gilkes 2013] Gilkes, D.M.; Bajpai, S.; Wong, C.C.; Chaturvedi, P.; Hubbi, M.E.; Wirtz, D.; Semenza, G.L. Procollagen lysyl hydroxylase 2 is essential for hypoxia-induced breast cancer metastasis (2013), Mol. Cancer Res., 11, 456-466.
[Ruotsalainen 2012] Ruotsalainen, H.; Risteli, M.; Wang, C.; Wang, Y.; Karppinen, M.; Bergmann, U.; Kvist, A.P.; Pospiech, H.; Herzig, K.H.; Myllylae, R. The activities of lysyl hydroxylase 3 (LH3) regulate the amount and oligomerization status of adiponectin (2012), PLoS ONE, 7, e50045.
[Guo 2017] Guo, H.F.; Cho, E.J.; Devkota, A.K.; Chen, Y.; Russell, W.; Phillips, G.N.; Yamauchi, M.; Dalby, K.N.; Kurie, J.M. A scalable lysyl hydroxylase 2 expression system and luciferase-based enzymatic activity assay (2017), Arch. Biochem. Biophys., 618, 45-51 .
[Dayer 2015] Dayer, C.; Stamenkovic, I. Recruitment of matrix metalloproteinase-9 (MMP-9) to the fibroblast cell surface by lysyl hydroxylase 3 (LH3) triggers transforming growth factor-beta (TGF-beta) activation and fibroblast differentiation (2015), J. Biol. Chem., 290, 13763-13778 .
[Gjaltema 2015] Gjaltema, R.A.; de Rond, S.; Rots, M.G.; Bank, R.A. Procollagen lysyl hydroxylase 2 expression is regulated by an alternative downstream transforming growth factor beta-1 activation mechanism (2015), J. Biol. Chem., 290, 28465-28476 .
[Kogan 2015] Kogan, N.M.; Melamed, E.; Wasserman, E.; Raphael, B.; Breuer, A.; Stok, K.S.; Sondergaard, R.; Escudero, A.V.; Baraghithy, S.; Attar-Namdar, M.; Friedlander-Barenboim, S.; Mathavan, N.; Isaksson, H.; Mechoulam, R.; Mueller, R.; Bajayo, A.; Gabet, Y.; Bab, I. Cannabidiol, a major non-psychotropic cannabis constituent enhances fracture healing and stimulates lysyl hydroxylase activity in osteoblasts (2015), J. Bone Miner. Res., 30, 1905-1913 .
[Chen 2015] Chen, Y.; Terajima, M.; Yang, Y.; Sun, L.; Ahn, Y.H.; Pankova, D.; Puperi, D.S.; Watanabe, T.; Kim, M.P.; Blackmon, S.H.; Rodriguez, J.; Liu, H.; Behrens, C.; Wistuba, I.I.; Minelli, R.; Scott, K.L.; Sanchez-Adams, J.; Guilak, F.; Pati, D.; Thilaganathan, N.; Burns, A.R.; Creighton, C.J.; Martinez, E.D.; Zal, T.; Allen, K.; Yamauchi, M.; Kurie, J.M. Lysyl hydroxylase 2 induces a collagen cross-link switch in tumor stroma (2015), J. Clin. Invest., 125, 1147-1162 .
[Zhang 2015] Zhang, L.; Li, M.M.; Corcoran, M.; Zhang, S.; Cooper, G.J. Essential roles of insulin, AMPK signaling and lysyl and prolyl hydroxylases in the biosynthesis and multimerization of adiponectin (2015), Mol. Cell. Endocrinol., 399, 164-177 .
[Heard 2016] Heard, M.E.; Besio, R.; Weis, M.; Rai, J.; Hudson, D.M.; Dimori, M.; Zimmerman, S.M.; Kamykowski, J.A.; Hogue, W.R.; Swain, F.L.; Burdine, M.S.; Mackintosh, S.G.; Tackett, A.J.; Suva, L.J.; Eyre, D.R.; Morello, R. Sc65-null mice provide evidence for a novel endoplasmic reticulum complex regulating collagen lysyl hydroxylation (2016), PLoS Genet., 12, e1006002 .
[Risteli 2014] Risteli, M.; Ruotsalainen, H.; Bergmann, U.; Venkatraman Girija, U.; Wallis, R.; Myllylae, R. Lysyl hydroxylase 3 modifies lysine residues to facilitate oligomerization of mannan-binding lectin (2014), PLoS ONE, 9, e113498 .
[Chen 2017] Chen, Y.; Terajima, M.; Banerjee, P.; Guo, H.; Liu, X.; Yu, J.; Yamauchi, M.; Kurie, J.M. FKBP65-dependent peptidyl-prolyl isomerase activity potentiates the lysyl hydroxylase 2-driven collagen cross-link switch (2017), Sci. Rep., 7, 46021 .
[Neyazi 2017] Neyazi, B.; Tanrikulu, L.; Wilkens, L.; Hartmann, C.; Stein, K.P.; Dumitru, C.A.; Sandalcioglu, I.E. Procollagen-lysine, 2-oxoglutarate 5-dioxygenase 2 expression in brain arteriovenous malformations and its association with brain arteriovenous malformation size (2017), World Neurosurg., 102, 79-84 .
[Gong 2022] Gong, S.; Wu, C.; Koehler, F.; Meixensberger, J.; Schopow, N.; Kallendrusch, S. Procollagen-lysine, 2-oxoglutarate 5-dioxygenase family novel prognostic biomarkers and tumor microenvironment regulators for lower-grade glioma (2022), Front. Cell. Neurosci., 16, 838548 .